# CCDC13
Organism: Homo sapiens
Identifier: Q8IYE1
Protein name: Coiled-coil domain-containing protein 13

Regulation collected from pathway and interaction resources:
AR (Androgen receptor) regulates transcription of CCDC13 [HTRIdb; PMID 20610535]
Binding partners, no direction known: TCHP [HuRI, IntAct; PMID 32296183]

Intercellular roles and location: intracellular